Reaction: luteolin (MNXM1086) + H(+) (MNXM1) + O2 (MNXM735438) + NADPH (MNXM738702) = tricetin (MNXM1343) + NADP(+) (MNXM5) + H2O (WATER)
Mass and charge balanced.

The same reaction in each source database:
- ModelSEED: NADPH + O2 + H+ + Luteolin = H2O + NADP + Tricetin

Names: luteolin,NADPH:oxygen oxidoreductase

Source identifiers: ModelSEED rxn40109
MetaNetX MNXR183332
